The Sea Anemone Peptide Toxin Class III (ShI) Family (TC 8.B.17)
============================================================

Transporter Classification Database family. Class 8: Accessory Factors Involved in Transport; subclass 8.B: Ribosomally synthesized protein/peptide toxins/agonists that target channels and carriers. 8 transport systems.

8.B.17.1.1  The Sea Anemone peptide type III neurotoxin, ShI (Fogh et al., 1990), 3-d structure known (1SHI-A).
Example: Sh1 of Stoichactis helianthus (P19651) [Sea Anemone]
Protein: P19651 - Delta-stichotoxin-She1a - Stichodactyla helianthus (Sun anemone) (Stoichactis helianthus) - Secreted
Structures: 1SH1, 1SHI, 2SH1
PMIDs: 2568126, 1981881, 7913833, 1973932, 7901218
Pfam: PF00706

8.B.17.1.2  Sea Anemone peptide neurotoxin Am-3; blocks Na channels. These neurotoxins modulate sodium channels, and structure and functional Aspects have been reviewed (Monastyrnaya et al. 2022).
Example: Am-3 of Antheopsis maculata (P69928) [Sea Anemone]
Protein: P69928 - Delta-actitoxin-Amc3a - Antheopsis maculata (Sea anemone) - Secreted
PMIDs: 15581681
Pfam: PF00706

8.B.17.1.3  Anthopleurin-A, AP-A, a heart stimulant; binds voltage-gated Na+ channels (structure known) (Frazão et al. 2012).
Example: AP-A of Anthopleura xanthogrammica (P01530) [Sea Anemone]
Protein: P01530 - Delta-actitoxin-Axm1a - Anthopleura xanthogrammica (Giant green sea anemone) (Actinia xanthogrammica) - Secreted
Structures: 1AHL
PMIDs: 13806, 6108877, 1968006, 7893675
Pfam: PF00706

8.B.17.1.4  Actitoxin-Avd1f; U-AITX-Avd1f; Av6; Neurotoxin 6 of 72 aas and 2 TMSs.
Example: U-AITX of Anemonia viridis (sea anemone)
Protein: B1NWT3 - U-actitoxin-Avd1f - Anemonia viridis (Snakelocks anemone) - 2 TMS - Secreted

8.B.17.1.5  N.vectensis toxin 14 of 85 aas and 1 N-terminal TMS. It binds to site 3 of voltage-gated sodium channels and inhibits the inactivation process (Moran et al. 2008). It is highly active on DmNav1/TipE (Drosophila) and is only weakly active on rat Nav1.4-beta-1/SCN4A-SCN1B, or on human Nav1.5-beta-1/SCN5A-beta-1. This reveals high specificity for arthropod over mammalian channels (Moran et al. 2008). In vivo, when released into the medium, this recombinant toxin induces impaired swimming, paralysis and death of the crustacean A.nauplii within several hours (Moran et al. 2012) and causes paralysis of cherry shrimps immediately after injection at very low doses (Columbus-Shenkar et al. 2018). Its effect on zebrafish (D.rerio) larvae is also rapid, since it induces tail twitching accompanied by impaired swimming after 20 minutes and complete paralysis within 45 minutes (Moran et al. 2012). It has also been observed to cause death of zebrafish larvae within 1 hour (Sachkova et al. 2019).
Example: Toxin 14 of Nematostella vectensis (Starlet sea anemone)
Protein: v1g113210 (P0CH90) - N.vectensis toxin 1 4 - Nematostella vectensis (Starlet sea anemone) - Secreted

8.B.17.1.6  Delta-actitoxin-Ate Neurotoxin short toxin (III)of 72 aas and 1 N-terminal TMS.
Example: Asctitoxin-Ate of Actinia tenebrosa
Protein: ATY39987.1 - Delta-actitoxin-Ate Neurotoxin short toxin (III) - Actinia tenebrosa - 1 TMS

8.B.17.1.7  Delta-actitoxin-Avd2c of 61 aas and 1 N-terminal TMS.
Example: Actitoxin-Avd2c of Anemonia viridis
Protein: C3TS07 - Delta-actitoxin-Avd2c - Anemonia viridis (Snakelocks anemone) - 1 TMS - Secreted

8.B.17.1.8  Delta-stichotoxin-Shd3a of 84 aas with 1 N-termnal TMS.
Example: Delta-stichotoxin-Shd3a ofStichodactyla haddoni (Saddle carpet anemone; Haddon's sea anemone)
Protein: B1B5I9 - Delta-stichotoxin-Shd3a - Stichodactyla haddoni (Saddle carpet anemone) (Haddon's sea anemone) - 1 TMS - Secreted